MNXR205534: reaction in the MetaNetX namespace

Reaction: all-cis-7,10,13,16,19-docosapentaenoate (MNXM1555884) + H(+) (MNXM1) + cholesterol (MNXM726122) = cholesteryl (7Z,10Z,13Z,16Z,19Z)-docosapentaenoate (MNXM35584) + H2O (WATER)
Mass and charge balanced.
Compounds:
- all-cis-7,10,13,16,19-docosapentaenoate (MNXM1555884; hmdb:HMDB0304261), C22H33O2, charge -1, SMILES CC/C=C\C/C=C\CC=CC/C=C\C/C=C\CCCCCC(=O)[O-]
- H(+) (MNXM1; mnx:PROTON), H, charge 1, SMILES [H+]
- cholesterol (MNXM726122; chebi:16113), C27H46O, charge 0, SMILES CC(C)CCC[C@@H](C)[C@H]1CC[C@H]2[C@@H]3CC=C4C[C@@H](O)CC[C@]4(C)[C@H]3CC[C@]12C
- cholesteryl (7Z,10Z,13Z,16Z,19Z)-docosapentaenoate (MNXM35584; chebi:73910), C49H78O2, charge 0, SMILES CC/C=C\C/C=C\C/C=C\C/C=C\C/C=C\CCCCCC(=O)O[C@H]1CC[C@@]2(C)C(=CC[C@H]3[C@@H]4CC[C@H]([C@H](C)CCCC(C)C)[C@@]4(C)CC[C@@H]32)C1
- H2O (WATER; mnx:WATER), H2O, charge 0, SMILES [H]O[H]

The same reaction in each source database:
- VMH HMR_3578: Water + Cholest-5-En-3Beta-Yl (7Z,10Z,13Z,16Z,19Z-Docosapentaenoate) => h + cholesterol + clupanodonic acid
- VMH HMR_3724: Water + Cholest-5-En-3Beta-Yl (7Z,10Z,13Z,16Z,19Z-Docosapentaenoate) => h + cholesterol + clupanodonic acid
